Pathway figure: Scheme of the modelled pathways and ranges used for generation of the in silico GEPs
Paper: Use of physiological constraints to identify quantitative design principles for gene expression in yeast adaptation to heat shock. Ester Vilaprinyo, et al. BMC Bioinformatics. 2006;7:184-184. PMC1524994, Figure 1

Caption: Scheme of the modelled pathways and ranges used for generation of the in silico GEPs. Our model includes the core of the glycolytic pathway and the first step of the pentose phosphate pathway, It also accounts for the synthesis of glycogen, trehalose and glycerol. Glcout: Extracellular Glucose; Glcin: Intracellular Glucose; G6P: Glucose-6-phosphate; F16P: Fructose-1,6-biphosphate; PEP: Phosphoenolpyruvate; PYR: Pyruvate; HXT: Hexose transporters (HXT1–4, HXT6–8, HXT12); GLK: Glucokinase/Hexokinase (GLK1, HXK1, HXK2); PFK: Phosphofructokinase (PFK1, PFK2); TDH: Glyceraldehyde-3-phosphate dehydrogenase (TDH1, TDH2, TDH3); PYK: Pyruvate kynase (PYK1, PYK2); GLY: Production glycogen; TPS: Trehalose 6-phosphate syntase complex (TPS1, TPS2, TPS3); G6PDH: Glucose 6-phosphate dehydrogenase (ZWF1). Range of fold changes expression explored in the simulations: (a) Gene allowed to increase its expression by up to ten times its basal level; 10 uniformly spaced samples. (b) Gene allowed increasing its expression by up to nineteen times its basal level; 13 uniformly spaced samples (c) Gene expression allowed to change between ¼ and four times the basal value; 7 samples taken, at levels of expression that are 4×, 3×, 2×, 1×, 1/2×, 1/3× and 1/4× that of its basal level. (d) Gene allowed increasing its expression by up to eight times its basal level; 8 uniformly spaced samples.
